cyanidin 3,7-diglucoside polyacylation biosynthesis

Organisms with evidence: Delphinium grandiflorum
Source: PlantCyc 17.0

Identifier: PWY-7464
Pathway class: Anthocyanin Biosynthesis
Linked pathways: cyanidin 3,7-di-O-β-D-glucoside -> cyanidin diglucoside biosynthesis (acyl-glucose dependent)
Expected taxonomic range: Magnoliopsida
References: PMID 19554240, 7763601, 20971893, 22673029, 24179131

Summary:
The occurrence of 7-polyacylated anthocyanins as the main pigments inducing blue color(s) in flowers has been reported from various plant families [PMID 19554240]. Many of them are delphinidin derivatives which have been found in the Campanulaceae family, for instance violdelphin (see violdelphin biosynthesis) [PMID 7763601]. The formation of this pigment, i.e. violdelphin is different from the anthocyanin 3,5-glucoside derivatives, for instance found in the Gentianaceae family (see gentiodelphin biosynthesis) where gentiodelphin fulfills the same function as violdelphin in conferring blue flower colors to this species. The formation of 7-polyacylated cyanidins (this pathway) has its beginning with cyanidin 3,7-di-O-β-D-glucoside which has been formed as a crucial compound before [PMID 20971893, 22673029] (see cyanidin diglucoside biosynthesis (acyl-glucose dependent)). The progression of the cyanidin 3,7-diglucoside polyacylation biosynthesis has been elucidated by enzymes isolated from sepals of Delphinium grandiflorum assayed with cyanidin 3,7-diglucoside derivative intermediates deduced from the delphinidin 3-rutinoside 7-diglucosides of the violdelphin biosynthesis. The noteworthiness of this pathway is the utilization of one acyl-glucose donor, i.e. 1-O-4-hydroxybenzoyl-β-D-glucose by both glucosyltransferases and acetyltransferases which further furnish the cyanidin 7-O-side chain. The donor provides both glucosyl- and p-hydroxybenzoyl groups and in doing so serves as a zwitter donor in the cyanidin 3,7-diglucoside polyacylation biosynthesis [PMID 24179131]. The two acylation steps in the pathway, i.e. the conversion of cyanidin 3,7-di-O-β-D-glucoside to cyanidin 3-O-glucoside-7-O-(6-O-(p-hydroxybenzoyl)-glucoside) and cyanidin 3-O-glucoside-7-O-(6-O-(4-O-(glucosyl)-oxybenzoyl)-glucoside) to cyanidin 3-O-glucoside-7-O-(6-O-(4-O-(6-O-(p-hydroxybenzoyl)-glucosyl)-oxybenzoyl)-glucoside) have been demonstrated in crude extracts from sepals of Delphinium grandiflorum. Although the cDNA (SCPL2) for the acyl-glucose dependent anthocyanin glucoside(s) acyltransferase was obtained the expression in an recombinant organism failed but its molecular function could be confirmed in vivo in white Delphinium varieties where the gene was absent [PMID 24179131]. Two cDNA's encoding for the acyl-glucose dependent anthocyanin 7-O-(6-O-(p-hydroxybenzoyl)-glucoside) glucosyltransferase catalyzing the conversion of cyanidin 3-O-glucoside-7-O-(6-O-(p-hydroxybenzoyl)-glucoside) to cyanidin 3-O-glucoside-7-O-(6-O-(4-O-(glucosyl)-oxybenzoyl)-glucoside) were also isolated, expressed in E. coli and biochemically identified. Both, glucosyltransferase and acyltransferase were localized to the vacuole which coincides with the localization of violdelphin [PMID 24179131] and the occurrence of other enzymes of the pathway [PMID 20971893, 22673029].

Steps:
1. cyanidin 3,7-di-O-β-D-glucoside + 1-O-4-hydroxybenzoyl-β-D-glucose => cyanidin 3-O-glucoside-7-O-(6-O-(p-hydroxybenzoyl)-glucoside) + D-glucopyranose (EC 2.3.1; RXN-15372)
   enzyme: cyanidin 7-O-glucoside acyltransferase(acyl-glucose dependent) [Delphinium grandiflorum], encoded by SCPL2; located in vacuole; evidence: PMID 24179131. Note: The activity of an acyl-glucose dependent anthocyanin glucoside(s) acyltransferase (AA7G-AT/AA7GBG-AT) was identified in crude extracts isolated from sepals of Delphinium grandiflorum. The anthocyanin glucoside(s) acyltransferase belongs to the group of serine-carboxy-peptidase-like (SCPL) proteins and catalyzes the transfer of 4-hydroxybenzoate to the glucose moieties of anthocyanin glucosides. It could be demonstrated that the enzymatic crude extract accepted the substrates delphinidin 3-O-rutinoside-7-O-glucoside (Dp3R) and delphinidin 3-O-rutinoside-7-O-(6-O-(4-O-(glucosyl)-oxybenzoyl)-glucoside) (Dp3R7GBG) which generates delphinidin 3-O-rutinoside-7-O-(6-O-(p-hydroxybenzoyl)-glucoside) (Dp3R7G) and violdelphin [Dp3R7d(BG)], respectively. Also the cyanidin glucosides cyanidin 3,7-di-O-β-D-glucoside (Cy3,7dG) and cyanidin 3-O-glucoside-7-O-(6-O-(4-O-(glucosyl)-oxybenzoyl)-glucoside) (Cy3G7GBG) were efficiently conversed to cyanidin 3-O-glucoside-7-O-(6-O-(p-hydroxybenzoyl)-glucoside) (Cy3G7BG) and cyanidin 3-O-glucoside-7-O-(6-O-(4-O-(6-O-(p-hydroxybenzoyl)-glucosyl)-oxybenzoyl)-glucoside) [Cy3G7d(BG)], respectively. Although the cDNA (SCPL2) was isolated it could not be successfully expressed yet in a recombinant organism to confirm the in vitro enzymatic activity. However, it was shown in in vivo experiments with white varieties of Delphinium which lack the SCPL2 gene that no AA7G-AT/AA7GBG-AT activity could be observed and only desacylated anthocyanidin glucoside intermediates accumulated which strongly indicated a correlation between AA7G-AT/AA7GBG-AT activity and the SCPL2 gene. It remains to clarify whether SCPL2 encodes for the AA7G-AT activity, the AA7GBG-AT activity or both. Utilizing green-fluorescent protein (GFP) fused SCPL2 the subcellular localization of the enzyme was found to be in the vacuoles.
2. cyanidin 3-O-glucoside-7-O-(6-O-(p-hydroxybenzoyl)-glucoside) + 1-O-4-hydroxybenzoyl-β-D-glucose => cyanidin 3-O-glucoside-7-O-(6-O-(4-O-(glucosyl)-oxybenzoyl)-glucoside) + 4-hydroxybenzoate + H+ (EC 2.4.1; RXN-15373)
   enzyme: cyanidin 7-O-(6-O-(p-hydroxybenzoyl)-glucoside) glucosyltransferase (acyl-glucose dependent) [Delphinium grandiflorum], encoded by AA7BG-GT1; located in vacuole; evidence: PMID 24179131. Note: The enzymatic activity of two acyl-glucose dependent anthocyanin 7-O-(6-O-(p-hydroxybenzoyl)-glucoside) glucosyltransferases (AA7BG-GT1 and AA7BG-GT2) were identified in crude extracts from sepals of Delphinium grandiflorum. AA7BG-GT1 was able to transfer a glucose molecule to the p-hydroxybenzoyl moiety at the 7-O-side chain of the anthocyanin core, i.e. converting delphinidin 3-O-rutinoside-7-O-(6-O-(p-hydroxybenzoyl)-glucoside) and cyanidin 3-O-glucoside-7-O-(6-O-(p-hydroxybenzoyl)-glucoside) to delphinidin 3-O-rutinoside-7-O-(6-O-(4-O-(glucosyl)-oxybenzoyl)-glucoside) and cyanidin 3-O-glucoside-7-O-(6-O-(4-O-(glucosyl)-oxybenzoyl)-glucoside), respectively. The preferred acyl-donor was 1-O-4-hydroxybenzoyl-β-D-glucose which served as zwitterdonor for both the glucosyl- and the acyltransferases furnishing the anthocyanin molecule with glucosyl and acyl groups. Although AA7BG-GT1 accepted other acyl-glucoses as well 1-O-4-hydroxybenzoyl-β-D-glucose was the only acyl-glucose donor found in Delphinium sepals and therefore considered the main naturally occurring resource. The cDNA encoding AA7BG-GT1 was recombinant expressed in E. coli and partially purified for the confirmation of in vitro activity and determination of catalytic properties. It could be shown that AA7BG-GT1 was highly expressed in sepals at stage 3 of Delphinium. Utilizing green-fluorescent protein (GFP) fused AA7BG-GT1 the subcellular localization of the enzyme was found to be in the vacuoles.
   enzyme: cyanidin 7-O-(6-O-(p-hydroxybenzoyl)-glucoside) glucosyltransferase (acyl-glucose dependent) [Delphinium grandiflorum], encoded by AA7BG-GT2; located in vacuole; evidence: PMID 24179131. Note: The enzymatic activity of two acyl-glucose dependent anthocyanin 7-O-(6-O-(p-hydroxybenzoyl)-glucoside) glucosyltransferases (AA7BG-GT1 and AA7BG-GT2) were identified in crude extracts from sepals of Delphinium grandiflorum. AA7BG-GT2 was able to transfer a glucose molecule to the p-hydroxybenzoyl moiety at the 7-O-side chain of the anthocyanin core, i.e. converting delphinidin 3-O-rutinoside-7-O-(6-O-(p-hydroxybenzoyl)-glucoside) and cyanidin 3-O-glucoside-7-O-(6-O-(p-hydroxybenzoyl)-glucoside) to delphinidin 3-O-rutinoside-7-O-(6-O-(4-O-(glucosyl)-oxybenzoyl)-glucoside) and cyanidin 3-O-glucoside-7-O-(6-O-(4-O-(glucosyl)-oxybenzoyl)-glucoside), respectively. The preferred acyl-donor was 1-O-4-hydroxybenzoyl-β-D-glucose which served as zwitterdonor for both the glucosyl- and the acyltransferases furnishing the anthocyanin molecule with glucosyl and acyl groups. Although AA7BG-GT2 accepted other acyl-glucoses as well 1-O-4-hydroxybenzoyl-β-D-glucose was the only acyl-glucose donor found in Delphinium sepals and therefore considered the main naturally occurring resource. The cDNA encoding AA7BG-GT2 was recombinant expressed in E. coli and partially purified for the confirmation of in vitro activity and determination of catalytic properties. It could be shown that AA7BG-GT2 was highly expressed in sepals at stage 3 of Delphinium. Utilizing green-fluorescent protein (GFP) fused AA7BG-GT2 the subcellular localization of the enzyme was found to be in the vacuoles.
3. cyanidin 3-O-glucoside-7-O-(6-O-(4-O-(glucosyl)-oxybenzoyl)-glucoside) + 1-O-4-hydroxybenzoyl-β-D-glucose => cyanidin 3-O-glucoside-7-O-(6-O-(4-O-(6-O-(p-hydroxybenzoyl)-glucosyl)-oxybenzoyl)-glucoside) + D-glucopyranose (EC 2.3.1; RXN-15374)
   enzyme: cyanidin 7-O-(6-O-(4-O-(glucosyl)-oxybenzoyl)-glucoside) acyltransferase (acyl-glucose dependent) [Delphinium grandiflorum], encoded by SCPL2; located in vacuole; evidence: PMID 24179131. Note: The activity of an acyl-glucose dependent anthocyanin glucoside(s) acyltransferase (AA7G-AT/AA7GBG-AT) was identified in crude extracts isolated from sepals of Delphinium grandiflorum. The anthocyanin glucoside(s) acyltransferase belongs to the group of serine-carboxy-peptidase-like (SCPL) proteins and catalyzes the transfer of 4-hydroxybenzoate to the glucose moieties of anthocyanin glucosides. It could be demonstrated that the enzymatic crude extract accepted the substrates delphinidin 3-O-rutinoside-7-O-glucoside (Dp3R) and delphinidin 3-O-rutinoside-7-O-(6-O-(4-O-(glucosyl)-oxybenzoyl)-glucoside) (Dp3R7GBG) which generates delphinidin 3-O-rutinoside-7-O-(6-O-(p-hydroxybenzoyl)-glucoside) (Dp3R7G) and violdelphin [Dp3R7d(BG)], respectively. Also the cyanidin glucosides cyanidin 3,7-di-O-β-D-glucoside (Cy3,7dG) and cyanidin 3-O-glucoside-7-O-(6-O-(4-O-(glucosyl)-oxybenzoyl)-glucoside) (Cy3G7GBG) were efficiently conversed to cyanidin 3-O-glucoside-7-O-(6-O-(p-hydroxybenzoyl)-glucoside) (Cy3G7BG) and cyanidin 3-O-glucoside-7-O-(6-O-(4-O-(6-O-(p-hydroxybenzoyl)-glucosyl)-oxybenzoyl)-glucoside) [Cy3G7d(BG)], respectively. Although the cDNA (SCPL2) was isolated it could not be successfully expressed yet in a recombinant organism to confirm the in vitro enzymatic activity. However, it was shown in in vivo experiments with white varieties of Delphinium which lack the SCPL2 gene that no AA7G-AT/AA7GBG-AT activity could be observed and only desacylated anthocyanidin glucoside intermediates accumulated which strongly indicated a correlation between AA7G-AT/AA7GBG-AT activity and the SCPL2 gene. It remains to clarify whether SCPL2 encodes for the AA7G-AT activity, the AA7GBG-AT activity or both. Utilizing green-fluorescent protein (GFP) fused SCPL2 the subcellular localization of the enzyme was found to be in the vacuoles.

Genes (3): SCPL2, AA7BG-GT1, AA7BG-GT2
